Complex: ADRA1D-SNTB1 complex
Species: Homo sapiens
Database: CORUM
Description: The study identifies the dystrophin proteins, syntrophin, dystrobrevin, and utrophin as essential GPCR-interacting proteins for alpha1D-adrenergic receptors (AR). Dystrophins complex with alpha1D-AR both in vitro and in vivo to ensure proper functional expression. Knock-out of multiple syntrophin isoforms results in the complete loss of alpha1D-AR function in mouse aortic smooth muscle cells and abrogation of alpha1D-AR-mediated increases in blood pressure (PMID: 18468998).
Functions: intracellular calcium ion homeostasis; G protein-coupled receptor signaling pathway; regulation of blood pressure; adrenergic receptor signaling pathway; phospholipase C-activating adrenergic receptor signaling pathway
Disease: alpha1-Adrenergic receptors are G protein-coupled receptors that mediate various important physiological functions of norepinephrine (NE) and epinephrine, particularly in the cardiovascular system where they are responsible for regulating vascular tone and peripheral resistance. All three subtypes (ADRA1A, ADRA1B, ADRA1D) are important for the regulation of blood pressure (PMID: 16533813).
Cell line: HEK293 cells
Purification: coimmunoprecipitation
Reference: PMID 18468998

Subunits (2):
- ADRA1D (adrenoceptor alpha 1D): Alpha-1D adrenergic receptor
- SNTB1 (syntrophin beta 1): Beta-1-syntrophin
